cis-abienol biosynthesis

Organisms with evidence: Nicotiana tabacum
Source: PlantCyc 17.0

Steps:
1. geranylgeranyl pyrophosphate + H2O => (13E)-8α-hydroxylabd-13-en-15-yl pyrophosphate (EC 4.2.1.133; RXN-11772)
   enzyme: copal-8-ol diphosphate synthase [Nicotiana tabacum], encoded by CPS2; activated by Mg2+; evidence: PMID 8311442, 22672125, 20014852. Note: The enzymatic activities forming cis-abienol from geranylgeranyl diphosphate have been detected in cell free extracts obtained from trichome-heavy tissues of Nicotiana tabacum. Based on this previous finding a BLAST search for trichome-specific genes with sequence similarities to genes encoding for kaurene- and copalyl diphosphate synthase-like enzymes was conducted resulting in respective hits on partial cDNA's in Nicotiana sylvestris. Since this species is unable to produce cis-abienol the corresponding orthologue genes in Nicotiana tabacum, a cis-abienol producing species, were identified and used for the determination of their respective molecular function. It could be shown via GFP (green fluorescence protein) fusion constructs that the expression of CPS2, a presumed copal-8-ol-diphosphate synthase, was very high and specific in trichomes. To determine the substrate specificity of the CPS2 encoded protein the gene was expressed in E. coli, purified to homogeneity and subjected to biochemical assays. The in vitro experiments demonstrated the formation of copal-8-ol-diphosphate from geranylgeranyl diphosphate. In addition, the expression of CPS2 together with the second gene (ABS) involved in cis-abienol formation enabled the cis-abienol non producing Nicotiana sylvestris plants to accumulate cis-abienol. Metabolic profiling of transformed Nicotiana sylvestris plants clearly showed the formation of cis-abienol, but only when both genes, i.e. CPS2 and ABS were co-expressed in the plant. Moreover, mutations or polymorphism in CPS2 interrupted the formation of cis-abienol in Nicotiana tabacum and indicated the importance of the respective allele which appears to correlate with the Abl locus previously shown to control the production of cis-abienol in Nicotiana tabacum.
   enzyme: copal-8-ol diphosphate synthase [Cistus creticus], encoded by CLS; evidence: PMID 20595348. Note: A cDNA clone was isolated from a trichome library of Cistus creticus and recombinantly expressed in E.coli. The expressed protein was characterized after purification on an affinity chromtographic column. The protein shares 59 - 70% identity with B type diterpene synthase and is capable of catalyzing the conversion of all-trans-geranyl-geranyl diphosphate to the diterpene copal-8-ol-diphosphate.
2. (13E)-8α-hydroxylabd-13-en-15-yl pyrophosphate => cis-abienol + pyrophosphate (EC 4.2.3.140; RXN-13770)
   enzyme: cis-abienol synthase [Nicotiana tabacum], encoded by ABS; activated by Mg2+; evidence: PMID 8311442, 22672125. Note: The enzymatic activities forming cis-abienol from geranylgeranyl diphosphate have been detected in cell free extracts obtained from trichome-heavy tissues of Nicotiana tabacum. A BLAST search conducted for trichome-specific genes similar to genes encoding for kaurene- and copalyl diphosphate synthase-like enzymes resulted hits on partial cDNA's in the non-producer of cis-abienol species Nicotiana sylvestris. The corresponding orthologue gene in Nicotiana tabacum, a cis-abienol producing species, i.e. ABS was identified and utilized to determine the respective molecular function. Using GFP (green fluorescence protein) fusion constructs showed that the expression of ABS, a presumed cis-abienol synthase, was very high and specific in trichomes. The substrate specificity of the ABS encoded protein was determined using recombinant protein after heterologous expression of ABS in E. coli. The in vitro experiments demonstrated the formation of cis-abienol from copal-8-ol-diphosphate showing that the ABS encoded protein acted as cis-abienol synthase in the pathway. In addition, the expression of ABS together with the second gene (CPD2) involved in cis-abienol formation enabled the cis-abienol non producing Nicotiana sylvestris plants to accumulate cis-abienol. Metabolic profiling of transformed Nicotiana sylvestris plants clearly showed the formation of cis-abienol, but only when both genes, i.e. CPS2 and ABS were co-expressed in the plant. Unlike the CPS2 encoded protein no polymorphisms were found of ABS in cis-abienol producing or non-producing species, indicating that the committed step of the pathway is the formation of copal-8-ol-diphosphate catalyzed by the copal-8-ol diphosphate hydratase (CPS2).

Genes (3): CPS2, CLS, ABS

Identifier: PWY18C3-13
Pathway class: Diterpenoid Biosynthesis
Part of: superpathway of glandular trichomes produced diterpenoids (tobacco)
Linked pathways: (13E)-8α-hydroxylabd-13-en-15-yl pyrophosphate -> labdenediol and sclareol biosynthesis; geranylgeranyl pyrophosphate -> geranylgeranyl pyrophosphate biosynthesis
Expected taxonomic range: Viridiplantae
References: PMID 16668241, 2652002, 21299139, 24242718, 23757397, 24234021, 24254279, 25846965, 24807620, 22672125, 20014852, 8311442, 12671083

Summary:
Glandular trichomes of various types are covering leaves, stems and flowers of many higher plants [PMID 16668241]. Besides providing plants with the means to regulate temperature and light, glandular trichomes have often been found to exude specialized compounds synthesized for the defense against herbivores [PMID 2652002]. In the Solanaceae family the prevailing compounds secreted are acylsugars (summarized in superpathway of acylsucrose biosynthesis (cultivated tomato) and superpathway of acylsucrose biosynthesis (wild tomato)) and diterpenoids (this pathway) [PMID 24242718, 23757397]. The latter compound class can be classified into two groups, i.e. the macrocyclic cembrenoids (see cembratrienediol biosynthesis) and the dicyclic labdanoids (see also labdenediol and sclareol biosynthesis). Trichome exudates such as the labdanoid cis-abienol and other diterpenes have been reported to protect Nicotiana species from pathogens such as the fungus Colletotrichum lagenarium [PMID 24234021], prevent the germination of the causative agent for blue mold in Nicotiana, i.e. the oomycete Peronospora tabacina [PMID 24254279] and act as insecticide on Nicotiana tabacum plants [PMID 24242718]. However, cis-abienol has also been identified in various other plants than Nicotiana such as conifers [PMID 21299139] and the Asteraceae species Smallanthus sonchifolius. The labdanoid cis-abienol also has commercial value in the tobacco industry because it serves as precursor for compounds that increase the smoke quality during leaf curing. Moreover, cis-abienol has been used as raw material in the semi-synthesis of Ambrox, an amber substance with a widespread usage in the fragrance industry [PMID 25846965]. In addition, the structural similarity of cis-abienol to WAF-1, a diterpene from Nicotiana tabacum activating a wound-induced protein kinase [PMID 12671083] is interesting in terms of synthesizing bioactive compounds. The formation of cis-abienol has been shown to proceed via two enzymatic reactions. The first reaction is the conversion of geranylgeranyl diphosphate to copal-8-ol-diphosphate catalyzed by the copal-8-ol diphosphate synthase (CPS2) in Nicotiana tabacum [PMID 22672125]. In the subsequent reaction copal-8-ol-diphosphate is used by the cis-abienol synthase (ABS) of Nicotiana tabacum to form the final product cis-abienol [PMID 22672125]. Both CPS2 and ABS were shown to be highly and specifically expressed in trichomes using GFP (green fluorescence protein) fusion constructs [PMID 22672125]. The identification of the catalyzing enzymes was possible through the availability of the genome of tobacco [PMID 24807620] and previous results, which localized the control of cis-abienol production to the locus Abl [PMID 20014852]. Earlier investigations of cell free extracts obtained from trichome-heavy tissues of Nicotiana tabacum already indicated the respective enzymatic activities which however could not be separated at the time [PMID 8311442].
